A KEGG ortholog group

## Functional classification
* KEGG Orthology (KO) > Brite Hierarchies > Protein families: genetic information processing > Spliceosome
* Spliceosome > Other splicing related proteins > Proteins involved in snRNP biogenesis > Integrator complex

This ortholog is integrator complex subunit 7.
KEGG ortholog K13144
Symbol: INTS7

## Genes in model organisms
* Homo sapiens (human): INTS7
* Mus musculus (house mouse): Ints7
* Drosophila melanogaster (fruit fly): defl
* Caenorhabditis elegans (nematode): ints-7
* Arabidopsis thaliana (thale cress): EMB1895
* Rattus norvegicus (rat): Ints7
* Danio rerio (zebrafish): ints7

## References
* Cotta-Ramusino C et al. A DNA damage response screen identifies RHINO, a 9-1-1 and TopBP1 interacting protein required for ATR signaling. Science 332:1313-7 (2011) PMID:21659603
